Caption: Solid lines indicate demonstrated or highly likely pathways, and dashed lines indicate hypothetical pathways. Gαs: G protein αs subunit, AC: adenylate cyclase, AMP: adenosine monophosphate, cAMP: cyclic AMP, EPAC: exchange protein directly activated by cAMP, eIF4e: eukaryotic translation initiation factor 4E, 4E-BP: eIF4E binding protein, TOR: target of rapamycin, PKA: protein kinase A, PKC: protein kinase C, PI3K: phosphatidylinositol 3-kinase, AKT: protein kinase B, CREB: cAMP response element-binding protein, MAPK: mitogen-activated protein kinase, ERK: extracellular signal-regulated kinase, MEK: MAP kinase kinase, Raf: MAP kinase kinase kinase, S6: ribosomal protein S6, p70S6K: 70 kDa S6 kinase, PLC: phospholipase C, DAG: diacylglycerol, IP3: inositol 1,4,5-trisphosphate, IP3R: IP3 receptor, CaM: calmodulin.
Paper: Pigment Dispersing Factor Regulates Ecdysone Biosynthesis via Bombyx Neuropeptide G Protein Coupled Receptor-B2 in the Prothoracic Glands of Bombyx mori . Masatoshi Iga, et al. PLoS One. 2014;9(7):e103239. PMC4114559, Figure 5
Pathway figure: Pigment Dispersing Factor Regulates Ecdysone Biosynthesis via Bombyx Neuropeptide G Protein Coupled Receptor-B2 in the Prothoracic Glands of Bombyx mori
